RHEA:51200: N-retinylidene-N-retinylethanolamine + a 1,2-diacyl-sn-glycero-3-phosphate + H(+) = N-retinylidene-N-retinylphosphatidylethanolamine + H2O

Left side:
- N-retinylidene-N-retinylethanolamine: CHEBI:71980; formula C42H58NO, charge 1; SMILES CC1=C(/C=C/C(C)=C/C=C/C(C)=C/c2cc(/C=C/C=C(C)/C=C/C3=C(C)CCCC3(C)C)cc[n+]2CCO)C(C)(C)CCC1
- a 1,2-diacyl-sn-glycero-3-phosphate [1,2-diacyl-sn-glycerol 3-phosphate(2−)]: CHEBI:58608; formula C5H5O8PR2, charge -2; SMILES [1*]C(=O)OC[C@H](COP(=O)([O-])[O-])OC([2*])=O
- H(+) [hydron]: CHEBI:15378; formula H, charge 1; SMILES [H+]
Right side:
- N-retinylidene-N-retinylphosphatidylethanolamine [N-retinylidene-N-retinylphosphatidylethanolamine betaine]: CHEBI:133970; formula C47H62NO8PR2, charge 0; SMILES *C(=O)OC[C@H](COP(=O)([O-])OCC[n+]1ccc(/C=C/C=C(C)/C=C/C2=C(C)CCCC2(C)C)cc1/C=C(C)/C=C/C=C(C)/C=C/C1=C(C)CCCC1(C)C)OC([1*])=O
- H2O [water]: CHEBI:15377; formula H2O, charge 0; SMILES O
Reaction SMILES (left to right): CC1=C(/C=C/C(C)=C/C=C/C2=CC(/C=C(C)/C=C/C=C(C)/C=C/C3=C(C)CCCC3(C)C)=[N+](CCO)C=C2)C(C)(C)CCC1.[1*]C(=O)OC[C@H](COP(=O)([O-])[O-])OC([2*])=O.[H+]>>*C(=O)OC[C@H](COP(=O)([O-])OCC[N+]1=C(/C=C(C)/C=C/C=C(C)/C=C/C2=C(C)CCCC2(C)C)C=C(/C=C/C=C(C)/C=C/C2=C(C)CCCC2(C)C)C=C1)OC([1*])=O.[H]O[H]
Status: approved, chemically balanced.
